Pathway figure: Insulin signaling pathways
Paper: Insulin resistance in the nervous system. Bhumsoo Kim, et al. Trends Endocrinol Metab. ;23(3):133-141. PMC3392648, F1
Candidate Homo sapiens genes, from OCR of the figure and alias matching: INSR, PTEN, PDK1, GRB2, GSK3B, BAD
Candidate Mus musculus genes, from OCR of the figure and alias matching: Insr, Pten, Pdk1, Grb2, Gsk3b, Bad

Caption: Insulin signaling pathways. The binding of insulin to InsR stimulates autophosphorylation of the receptor and recruits docking proteins Shc and IRS. IRS phosphorylation stimulates PI3K activation, and this leads to the generation of phosphatidylinositol-3,4,5-triphosphate (PIP3) by phosphorylating phosphatidylinositol-4,5-bisphosphate (PIP2). PDK1 and Akt are recruited to the plasma membrane by binding to PIP3 through their PH domains. PDK1 phosphorylates a threonine residue in the catalytic domain of Akt. Full activation of Akt requires a second phosphorylation of a serine residue by the mTORC2 complex. Alternatively, phosphorylated Shc recruits Grb2/SOS, which stimulates the MAPK signaling pathway. Substrates activated by the MAPK and PI3K/Akt pathways mediate various downstream biological responses of insulin, including cell survival and glucose metabolism.
